Receptor: Gabrb1
Organism: Mus musculus
Protein name: Gamma-aminobutyric acid receptor subunit beta-1

Ligands in cell-cell communication lists:
1. GABA (made or released through Gad1+Gad2+Slc32a1): listed by NeuronChatDB; Neurotransmitter
2. Nptn (Neuroplastin): listed by NicheNet v1; predicted
3. gamma-Aminobutyric acid: listed by MEBOCOST; metabolite receptor